L-tryptophan degradation via kynurenine pathway in Burkholderia orbicola (strain MC0-3)

Class: Amino-acid degradation

Sub-pathway: L-kynurenine from L-tryptophan
Step 1 of 2: Tryptophan 2,3-dioxygenase, gene kynA (Bcenmc03_2603), UniProt B1JXI9, EC 1.13.11.11
  L-tryptophan + O2 = N-formyl-L-kynurenine [RHEA:24536]
  Cofactors: heme
  Function: Heme-dependent dioxygenase that catalyzes the oxidative cleavage of the L-tryptophan (L-Trp) pyrrole ring and converts L-tryptophan to N-formyl-L-kynurenine. Catalyzes the oxidative cleavage of the indole moiety.
  Evidence for the pathway: by sequence model
Step 2 of 2: Kynurenine formamidase, gene kynB (Bcenmc03_2601), UniProt B1JXI7, EC 3.5.1.9
  N-formyl-L-kynurenine + H2O = L-kynurenine + formate + H(+) [RHEA:13009]
  Cofactors: Zn(2+)
  Evidence for the pathway: by sequence model
